T-box(Val) regulon
Lactobacillus johnsonii NCC 533, RegPrecise 3

Biological process: Amino acid metabolism
Effector: Val-tRNA
Regulator family: RF00230
Regulog: T-box(Val) - Lactobacillaceae
Regulator type: RNA regulatory element
Size: 1 genes in 1 operons
Method: comparative genomics reconstruction; positions are relative to the first gene's start codon

Regulated operons:
Operon valS
  Element: ACAAAGCAAGAATCA... at -250 (score 89)
  valS (LJ0958): Valyl-tRNA synthetase (EC 6.1.1.9)
